Complex: CBF-DNA complex
Species: Homo sapiens
Database: CORUM
Functions: DNA binding; nucleus; regulation of DNA-templated transcription; regulation of RNA biosynthetic process
Cell line: HeLa cells
Purification: pull down; electrophoretic mobility shift assay
Reference: PMID 15243141

Subunits (3):
- NFYB (nuclear transcription factor Y subunit beta): Nuclear transcription factor Y subunit beta
- NFYC (nuclear transcription factor Y subunit gamma): Nuclear transcription factor Y subunit gamma
- NFYA (nuclear transcription factor Y subunit alpha): Nuclear transcription factor Y subunit alpha
